Positive regulation of hematopoietic stem cell proliferation enabled by tpd52 Drer
GO-CAM causal activity model. Organism: Danio rerio.
Gene products: tpd52

Activities:
1. activity of tpd52 [PMID 33166425]
   is causally upstream of or within positive regulation of hematopoietic stem cell proliferation [PMID 33166425]